Organism: Rattus norvegicus
Source: CORUM
Purification: coimmunoprecipitation
Reference: PMID 10684262

Subunits (3):
- Tgm2 (transglutaminase 2): Protein Tgm2
- Itga5 (integrin subunit alpha 5): Fibronectin receptor alpha chain 
- Itgb1 (integrin subunit beta 1): Integrin beta-1 

Complex: Itga5-Itgb1-Tgm2 complex
Complexes of transglutaminase with integrins are formed inside the cell during biosynthesis and accumulate on the surface and in focal adhesions.
Synonyms: integrin complex
Functions: protein binding; cell adhesion; plasma membrane
